MNXR191524: demethyllincomycin synthase

Reaction: 4-propyl-L-proline (MNXM1104981) + (methylsulfanyl)lincosamide (MNXM1106983) = N-demethyllincomycin (MNXM1106677) + H2O (WATER)
Mass and charge balanced.

The same reaction in each source database:
- ModelSEED rxn23200 (demethyllincomycin synthase; RXN-12851.c): 4-propyl-L-proline + methylthiolincosamide = H2O + N-demethyllincomycin
